MNXR153867: Conversion of 2-hydroxy-atorvastatin-lactone to its acid form in hepatocytes

Reaction: ortho-hydroxyatorvastatin = 2-hydroxy-atorvastatin-lactone / ortho-hydroxy-atorvastatin lactone + H2O
Mass and charge balanced.
Compounds:
- ortho-hydroxyatorvastatin (MNXM159054; chebi:169599), C33H35FN2O6, charge 0, SMILES CC(C)C1=C(C(=O)NC2=C(O)C=CC=C2)C(C2=CC=CC=C2)=C(C2=CC=C(F)C=C2)N1CCC(O)CC(O)CC(=O)O
- 2-hydroxy-atorvastatin-lactone / ortho-hydroxy-atorvastatin lactone (MNXM744413; biggM:2hatvlac), C33H33FN2O5, charge 0, SMILES CC(C)C1=C(C(=O)NC2=CC=CC=C2O)C(C2=CC=CC=C2)=C(C2=CC=C(F)C=C2)N1CCC1CC(O)CC(=O)O1
- H2O (WATER; mnx:WATER), H2O, charge 0, SMILES [H]O[H]

The same reaction in each source database:
- BiGG 2HATVACIDhc (Conversion of 2-hydroxy-atorvastatin-lactone to its acid form in hepatocytes): H+ + 2-hydroxy-atorvastatin-acid / ortho-hydroxy-atorvastatin acid = H2O H2O + 2-hydroxy-atorvastatin-lactone / ortho-hydroxy-atorvastatin lactone
- VMH 2HATVACIDhc: Water + 2-hydroxy-atorvastatin-lactone / ortho-hydroxy-atorvastatin lactone => h + 2-hydroxy-atorvastatin-acid / ortho-hydroxy-atorvastatin acid
